Pathway: L-isoleucine biosynthesis
Organism: Nicotiana tabacum (Common tobacco)

Class: Amino-acid biosynthesis

Sub-pathway: L-isoleucine from 2-oxobutanoate
Step 1 of 4: Acetolactate synthase 1, chloroplastic, gene ALS SURA, UniProt P09342, EC 2.2.1.6
  2 pyruvate + H(+) = (2S)-2-acetolactate + CO2 [RHEA:25249]
  Cofactors: Mg(2+), thiamine diphosphate
  Location: Plastid, chloroplast
Step 1 of 4: Acetolactate synthase 2, chloroplastic, gene ALS SURB, UniProt P09114, EC 2.2.1.6
  2 pyruvate + H(+) = (2S)-2-acetolactate + CO2 [RHEA:25249]
  Cofactors: Mg(2+), thiamine diphosphate
  Location: Plastid, chloroplast
